Pathway figure: General phenylpropanoid- and monolignol-specific pathways and metabolic map of the changes in phenolic metabolism in atr2 mutant stems
Paper: Mutation of the Inducible ARABIDOPSIS THALIANA CYTOCHROME P450 REDUCTASE2 Alters Lignin Composition and Improves Saccharification. Lisa Sundin, et al. Plant Physiol. 2014 Dec;166(4):1956-1971. PMC4256863, F1
Candidate Homo sapiens genes, from OCR of the figure and alias matching: COMT, CCR1, HHEX, NISCH, SLC2A1

Caption: General phenylpropanoid- and monolignol-specific pathways and metabolic map of the changes in phenolic metabolism in atr2 mutant stems. The main route toward lignin (i.e. the general phenylpropanoid- and monolignol-specific pathway) is marked with a gray background. Metabolites that accumulate in atr2 mutants are marked in red, and those that decrease in atr2 mutants are marked in blue. Metabolic routes that are active in stems of wild-type plants are given in black. Metabolic routes of which the metabolites are near or below the detection limit in wild-type plants but detected in atr2 mutants are given in gray. Metabolites that are below the detection limit in both wild-type and mutant plants are indicated with daggers. The three CYP450s are marked in orange. PAL, PHENYLALANINE AMMONIA LYASE; C4H, CINNAMATE 4-HYDROXYLASE; 4CL, 4-COUMARATE:COENZYME A LIGASE; HCT, p-HYDROXYCINNAMOYL-COENZYME A:QUINATE SHIKIMATE p-HYDROXYCINNAMOYLTRANSFERASE; C3H, p-COUMARATE 3-HYDROXYLASE; CSE, CAFFEOYL SHIKIMATE ESTERASE, CCoAOMT:CAFFEOYL-COENZYME A O-METHYLTRANSFERASE; CCR, CINNAMOYL-COENZYME A REDUCTASE; F5H, FERULATE 5-HYDROXYLASE; COMT, CAFFEIC ACID O-METHYLTRANSFERASE; CAD, CINNAMYL ALCOHOL DEHYDROGENASE; HCALDH, HYDROXYCINNAMALDEHYDE DEHYDROGENASE; SGT, SINAPATE 1-GLUCOSYLTRANSFERASE; SST, SINAPOYLGLUCOSE:SINAPOYLGLUCOSE SINAPOYLTRANSFERASE. For each enzymatic step of the general phenylpropanoid- and monolignol-specific pathways, specific gene family members are given that largely contribute to lignification in the inflorescence stem (; ).
